Etv1 (MGI:MGI:99254)
Organism: Mus musculus
Type: Gene Ontology causal activity model

Annotated activities:
- Etv1 has DNA-binding transcription factor activity [PMID 10850491]
- Etv1 acts causally upstream of or within muscle organ development [PMID 10850491]
- Etv1 acts causally upstream of or within mechanosensory behavior [PMID 10850491]
- Etv1 acts causally upstream of or within positive regulation of DNA-templated transcription [PMID 15466854]
- Etv1 acts causally upstream of or within axon guidance [PMID 10850491]